Organism: Homo sapiens
Category: Metabolite Pathway / Metabolic

Description:
Carbamide peroxide is a drug that is not metabolized by the human body as determined by current research and biotransformer analysis. Carbamide peroxide passes through the liver and is then excreted from the body mainly through the kidney.

Proteins:
Solute carrier organic anion transporter family member 1B1 (SLCO1B1, Q9Y6L6)

Compounds and other labels in the diagram:
Liver

References:
PMID 29126136, PMID 10358072, PMID 10601278, PMID 10644574

Pathway: Carbamide peroxide Drug Metabolism (SMP0130526, PW132194)